4-amino-4-deoxy-alpha-L-arabinose undecaprenyl phosphate biosynthesis in Escherichia coli O81 (strain ED1a)

Class: Glycolipid biosynthesis

Sub-pathway: 4-amino-4-deoxy-alpha-L-arabinose undecaprenyl phosphate from UDP-4-deoxy-4-formamido-beta-L-arabinose and undecaprenyl phosphate
Step 1 of 2: Undecaprenyl-phosphate 4-deoxy-4-formamido-L-arabinose transferase, gene arnC (ECED1_2720), UniProt B7MXT5, EC 2.4.2.53
  UDP-4-deoxy-4-formamido-beta-L-arabinose + di-trans,octa-cis-undecaprenyl phosphate = 4-deoxy-4-formamido-alpha-L-arabinopyranosyl di-trans,octa-cis-undecaprenyl phosphate + UDP [RHEA:27722]
  Location: Cell inner membrane; Multi-pass membrane protein
  Function: Catalyzes the transfer of 4-deoxy-4-formamido-L-arabinose from UDP to undecaprenyl phosphate. The modified arabinose is attached to lipid A and is required for resistance to polymyxin and cationic antimicrobial peptides.
  Evidence for the pathway: by sequence model
Step 2 of 2: Probable 4-deoxy-4-formamido-L-arabinose-phosphoundecaprenol deformylase ArnD, gene arnD (ECED1_2722), UniProt B7MXT7, EC 3.5.1.n3
  4-deoxy-4-formamido-alpha-L-arabinopyranosyl di-trans,octa-cis-undecaprenyl phosphate + H2O = 4-amino-4-deoxy-alpha-L-arabinopyranosyl di-trans,octa-cis-undecaprenyl phosphate + formate [RHEA:27734]
  Evidence for the pathway: by sequence model
